MNXR202853: reaction in the MetaNetX namespace

Reaction: 4 nitrite + 4 H(+) = 4 nitric oxide + O2 + 2 H2O
Mass and charge balanced.
Compounds:
- nitrite (MNXM107; chebi:16301), NO2, charge -1, SMILES O=N[O-]
- H(+) (MNXM1; mnx:PROTON), H, charge 1, SMILES [H+]
- nitric oxide (MNXM1107902; chebi:16480), NO, charge 0, SMILES [N]=O
- O2 (MNXM735438; chebi:15379), O2, charge 0, SMILES O=O
- H2O (WATER; mnx:WATER), H2O, charge 0, SMILES [H]O[H]

The same reaction in each source database:
- Rhea 78539: 4 nitric oxide + O2 + 2 H2O = 4 nitrite + 4 H(+)
